Reaction: Lumazine synthase + riboflavin = Enzyme-ligand complex
Not balanced or not checked.
Compounds:
- Lumazine synthase (MNXM1100040; sabiorkM:30644)
- riboflavin (MNXM270; chebi:57986), C17H19N4O6, charge -1, SMILES CC1=C(C)C=C2C(=C1)N=C1C(=O)[N-]C(=O)N=C1N2C[C@H](O)[C@H](O)[C@H](O)CO
- Enzyme-ligand complex (MNXM162296; sabiorkM:29030)

The same reaction in each source database:
- SABIO-RK: Riboflavin + Lumazine synthase = Enzyme-ligand complex

Names: 6,7-dimethyl-8-ribityllumazine synthase
EC numbers: 2.5.1.78 (6,7-dimethyl-8-ribityllumazine synthase)
Source identifiers: SABIO-RK 14772
MetaNetX MNXR172598
